Reaction catalysed:
- a beta-D-galactosyl-(1->3)-N-acetyl-alpha-D-galactosaminyl derivative + CMP-N-acetyl-beta-neuraminate = a beta-D-galactosyl-(1->3)-[N-acetyl-alpha-neuraminyl-(2->6)]-N-acetyl-alpha-D-galactosaminyl derivative + CMP + H(+)
Rhea reactions: a beta-D-galactosyl-(1->3)-N-acetyl-alpha-D-galactosaminyl derivative + CMP-N-acetyl-beta-neuraminate = a beta-D-galactosyl-(1->3)-[N-acetyl-alpha-neuraminyl-(2->6)]-N-acetyl-alpha-D-galactosaminyl derivative + CMP + H(+) (RHEA:11136)
Pathways recorded on its proteins:
- Protein modification; protein glycosylation (6)

Swiss-Prot proteins (6 in 3 organisms):
- Gallus gallus (Chicken): ST6GALNAC1 (Q92183), ST6GALNAC2 (Q92184)
- Homo sapiens (Human): ST6GALNAC1 (Q9NSC7), ST6GALNAC2 (Q9UJ37)
- Mus musculus (Mouse): St6galnac1 (Q9QZ39), St6galnac2 (P70277)

This is EC 2.4.3.3, alpha-N-acetylgalactosaminide alpha-2,6-sialyltransferase.
Other names: GalNAc alpha-2,6-sialyltransferase I
Class: Transferases (EC 2.-.-.-) > Glycosyltransferases (EC 2.4.-.-) > Sialyltransferases (EC 2.4.3.-)
Comments:
- N-acetyl-alpha-D-galactosamine linked to threonine or serine is also an acceptor, when substituted at the 3-position.
- Formerly EC 2.4.99.3.
